A KEGG ortholog group

The ortholog described above: LIM domain-containing protein WLIM
KEGG ortholog K28541
Symbol: WLIM

Genes in model organisms
* Arabidopsis thaliana (thale cress): WLIM1, WLIM2a, WLIM2b
* Oryza sativa japonica (Japanese rice): 4332355, 4352321
